Mannose-6-phosphate isomerase (MPI, UniProt P34949)

Organism: Homo sapiens
Cofactors: Zinc (II) ion
EC: 5.3.1.8

Function
Involved in the synthesis of the GDP-mannose and dolichol-phosphate-mannose required for a number of critical mannosyl transfer reactions.

Reactions catalysed
Mannose 6-phosphate <=> Fructose 6-phosphate
α-D-Mannose 6-phosphate <=> β-D-fructofuranose 6-phosphate